Organism: Arabidopsis thaliana
Source: AraCyc 15.0

Reaction steps:
1. glutathione + RX => a glutathione-S-conjugate + HX (EC 2.5.1.18)
   enzyme: glutathione transferase, encoded by AT2G29440.1, AT3G09270.1, AT2G02930.1, AT1G27130.1, AT5G02790.1, AT1G02920.1, AT1G53680.1, AT1G24380.1, AT5G41240.1, AT3G03190.1, GSTF9 (AT2G30860.1), AT2G29460.1, AT1G78320.1, AT5G16710.1, AT1G77290.1, AT1G10360.1, AT5G41220.1, AT2G02380.1, AT5G62480.1, AT1G19570.1, AT1G49860.1, AT1G78360.1, AT1G74590.1, AT2G29470.1, AT1G59700.1, AT1G69930.1, AT3G55040.1, AT3G47680.1, AT1G17180.1, AT2G29480.1, AT3G43800.1, AT2G29490.1, AT1G59670.1, AT2G30870.1, AT4G10230.1, AT3G62760.1, AT5G52547.1, AT1G10370.1, AT1G78370.1, AT1G75270.1, AT1G02930.1, AT1G69920.1, AT5G41210.1, AT5G02780.1, AT1G66235.1, AT1G78340.1, AT5G17220.1, AT1G27140.1, AT1G65820.3; evidence: computational
   enzyme: glutathione transferase, encoded by AT2G29450.1; evidence: computational, experimental, PMID 8624414
   enzyme: glutathione transferase, encoded by GSTU26 (AT1G17190.1); evidence: computational, experimental, PMID 16538523
   enzyme: Maleylacetoacetate isomerase, encoded by AT1G02950.5, AT1G19550.1, AT1G02940.2; evidence: computational
   enzyme: glutathione transferase, encoded by AT2G29420.1; evidence: author statement, computational, PMID 16307367
   enzyme: glutathione transferase, encoded by AT4G02520.1; evidence: computational, experimental, PMID 8290582
   enzyme: glutathione transferase, encoded by ATGSTF1; evidence: experimental, PMID 8375395
   enzyme: glutathione S-transferase, encoded by AT2G47730.1; evidence: experimental, PMID 18522943. Note: In vitro assay of purified recombinant GSTF8 protein showed conjugating activity towards two xenobiotics, 1-chloro-2,4-dinitrobenzene and fenclorim (4,6-dichloro-2-phenylpyrimidine). Among the three Arabidopsis glutathione S-transferases tested, enzyme activity was found in the order GSTU24 > GSTU19 > GSTF8 [PMID 18522943].
   enzyme: glutathione transferase, encoded by AT2G02390.3; located in cytosol; evidence: computational
   enzyme: glutathione S-transferase, encoded by GSTU19 (AT1G78380.1); evidence: experimental, PMID 18522943. Note: In vitro assay of purified recombinant GSTU19 protein showed conjugating activity towards two xenobiotics, 1-chloro-2,4-dinitrobenzene and fenclorim (4,6-dichloro-2-phenylpyrimidine). Among the three Arabidopsis glutathione S-transferases tested, enzyme activity was found in the order GSTU24 > GSTU19 > GSTF8 [PMID 18522943].
   enzyme: glutathione transferase, encoded by AT2G47730.1; evidence: computational, experimental, PMID 18334669, 9011080
   enzyme: glutathione S-transferase, encoded by GSTU24 (AT1G17170.1); evidence: experimental, PMID 18522943. Note: In vitro assay of purified recombinant GSTU24 protein showed conjugating activity towards two xenobiotics, 1-chloro-2,4-dinitrobenzene and fenclorim (4,6-dichloro-2-phenylpyrimidine). Among the three Arabidopsis glutathione S-transferases tested, enzyme activity was found in the order GSTU24 > GSTU19 > GSTF8 [PMID 18522943].
2. a glutathione-S-conjugate [in] + ATP [in] + H2O [in] => a glutathione-S-conjugate [out] + ADP [in] + phosphate [in] + H+ [in] (EC 3.6.3)
   no enzyme is linked to this step in the database
3. a glutathione-S-conjugate + H2O => an (L-cysteinylglycine)-S-conjugate + L-glutamate (EC 3.4.19.13)
   enzyme: γ-glutamyl transpeptidase, encoded by AT4G29210.1; located in vacuole; evidence: experimental, PMID 17561001
4. an (L-cysteinylglycine)-S-conjugate + H2O => an L-cysteine-S-conjugate + glycine (EC 3.4.13)
   no enzyme is linked to this step in the database
5. an L-cysteine-S-conjugate + H2O => pyruvate + a thiol + ammonium (EC 4.4.1.13)
   enzyme: cysteine-S-conjugate C-S lyase, gene not recorded; evidence: experimental, PMID 18522943
6. S-adenosyl-L-methionine + a thiol => S-adenosyl-L-homocysteine + a methyl thioether + H+ (EC 2.1.1.9)
   enzyme: thiol S-methyltransferase, encoded by AT2G43910.1; evidence: computational
   enzyme: thiol S-methyltransferase, gene not recorded; evidence: experimental, PMID 18522943
7. a glutathione-S-conjugate + H2O => a [γ-glutamyl-L-cysteine]-S-conjugate + glycine (EC 3.4.17)
   enzyme: glutathione S-conjugate carboxypeptidase, encoded by AT5G44070.1; activated by Cd2+; evidence: experimental, PMID 12620355. Note: The enzyme activity was strongly dependent on divalent heavy metal ions such as Cd2+, Zn2+ or Cu2+. The optimum conversion of GS-conjugates by AtPCS1 was observed at 30 uM Cd2+ [PMID 12620355].
   follows step 1
8. a [γ-glutamyl-L-cysteine]-S-conjugate + H2O => an L-cysteine-S-conjugate + L-glutamate (EC 3.4.13)
   no enzyme is linked to this step in the database
9. an L-cysteine-S-conjugate + malonyl-CoA => an N-malonyl-L-cysteine-S-conjugate + coenzyme A + H+ (EC 2.3.1)
   enzyme: cysteine-S-conjugate N-malonyl transferase, gene not recorded; evidence: experimental, PMID 18522943. Note: A measurable cysteine-S-conjugate N-malonyl transferase activity was detected in crude protein extract from Arabidopsis cell suspension culture. N-malonylation was shown towards fenclorim cysteine-S-conjugate. When the cell culture was treated with 100 uM fenclorim for 24 hours, the enzyme activity was found increased 30-fold [PMID 18522943].   No gene has been identified for this enzyme activity.
   follows step 4

Genes (64): GSTU6, GSTU5, GSTU26, GSTU8, GSTF4, GSTF3, GSTU13, GSTL3, GSTF7, GSTU28, AT1G24380, GSTT2, GSTF11, GSTF9, GSTU4, GSTU7, GSTU23, GSTF2, DHAR3, AT1G77290, GSTU18, GSTT3, GSTZ2, GSTU9, ATGSTF1, DHAR1, GSTF14, GSTU21, GSTU10, GSTU3, GSTU16, GSTU11, AT1G19550, GSTL2, AT3G47680, GSTU25, GSTU2, GSTU27, GSTU1, GSTU15, GSTF10, GSTF8, AT4G10230, ATGSTF13, AT5G52547, GSTZ1, GSTU19, ERD9, GSTU20, DHAR2, GSTF6, GSTU12, GSTT1, GSTL1, AT1G66235, GSTU22, GSTF12, GSTF5, GSTU14, GSTU24, AT1G65820, GGT4, HOL1, CAD1

The pathway described above is: glutathione-mediated detoxification II

Identifier: PWY-6842
Pathway class: Detoxification
Evidence: experimental
References: PMID 18522943
